sintGEM: Pentose phosphate pathway
Organism: Sungouiella intermedia
20 reactions and 18 genes.

reaction | equation | compartment | EC | gene rule | PMID
D-fructose 1-phosphate D-glyceraldehyde-3-phosphate-lyase | D-fructose 1-phosphate ⇌ D-glyceraldehyde + dihydroxyacetone phosphate | cytoplasm | 4.1.2.13 | YKL060C [Seq_4943] | -
fructose-bisphosphate aldolase | D-fructose 1,6-bisphosphate ⇌ dihydroxyacetone phosphate + glyceraldehyde 3-phosphate | cytoplasm | 4.1.2.13 | YKL060C [Seq_4943] | 8435847
sedoheptulose 1,7-bisphosphate D-glyceraldehyde-3-phosphate-lyase | sedoheptulose 1,7-bisphosphate ⇌ D-erythrose 4-phosphate + dihydroxyacetone phosphate | cytoplasm | 4.1.2.13 | YKL060C [Seq_4943] | -
transaldolase | glyceraldehyde 3-phosphate + sedoheptulose 7-phosphate ⇌ D-erythrose 4-phosphate + D-fructose 6-phosphate | cytoplasm | 2.2.1.2 | YLR354C [Seq_772] | 8300619
transketolase 2 | D-erythrose 4-phosphate + D-xylulose 5-phosphate ⇌ D-fructose 6-phosphate + glyceraldehyde 3-phosphate | cytoplasm | 2.2.1.1 | YBR117C [Seq_4796] or YBR117C [Seq_953] | -
glucose-6-phosphate isomerase | D-glucose 6-phosphate ⇌ D-fructose 6-phosphate | cytoplasm | 5.3.1.9 | YBR196C [Seq_4227] | 8435847
phosphofructokinase | ATP + D-fructose 6-phosphate → ADP + D-fructose 1,6-bisphosphate + H+ | cytoplasm | 2.7.1.11 | YGR240C [Seq_1807] or YGR240C [Seq_4965] | 3007939
fructose-bisphosphatase | D-fructose 1,6-bisphosphate + H2O → D-fructose 6-phosphate + phosphate | cytoplasm | 3.1.3.11 | YLR377C [Seq_2122] | -
transketolase 1 | D-xylulose 5-phosphate + ribose-5-phosphate ⇌ glyceraldehyde 3-phosphate + sedoheptulose 7-phosphate | cytoplasm | 2.2.1.1 | YBR117C [Seq_4796] or YBR117C [Seq_953] | 8268320
phosphofructokinase (s7p) | ATP + sedoheptulose 7-phosphate → ADP + H+ + sedoheptulose 1,7-bisphosphate | cytoplasm | 2.7.1.11 | YGR240C [Seq_1807] or YGR240C [Seq_4965] | -
deoxyribokinase | 2-deoxy-D-ribose + ATP → 2-deoxy-D-ribose 5-phosphate + ADP + H+ | cytoplasm | 2.7.1.15 | YCR036W [Seq_3129] | -
glucose 6-phosphate dehydrogenase | D-glucose 6-phosphate + NADP(+) → 6-O-phosphono-D-glucono-1,5-lactone + H+ + NADPH | cytoplasm | 1.1.1.49 | YNL241C [Seq_5467] | 2269430
6-phosphogluconolactonase | 6-O-phosphono-D-glucono-1,5-lactone + H2O → 6-phospho-D-gluconate + H+ | cytoplasm | 3.1.1.31 | YGR248W [Seq_4019] | 14454532
phosphogluconate dehydrogenase | 6-phospho-D-gluconate + NADP(+) → CO2 + D-ribulose 5-phosphate + NADPH | cytoplasm | 1.1.1.44 | YGR256W [Seq_533] | 24626
ribose-5-phosphate isomerase | D-ribulose 5-phosphate ⇌ ribose-5-phosphate | cytoplasm | 5.3.1.6 | YOR095C [Seq_2675] | 9763699
phosphopentomutase | alpha-D-ribose 1-phosphate(2-) ⇌ ribose-5-phosphate | cytoplasm | 5.4.2.2, 5.4.2.7 | YKL127W [Seq_2860] or YMR278W [Seq_90] | -
phosphoribosylpyrophosphate synthetase | ATP + ribose-5-phosphate → AMP + H+ + PRPP | cytoplasm | 2.7.6.1 | (YKL181W [Seq_356] and YBL068W [Seq_5193]) or (YKL181W [Seq_356] and YHL011C [Seq_2613]) or (YBL068W [Seq_5193] and YOL061W [Seq_957]) | 10212224
ribulose 5-phosphate 3-epimerase | D-ribulose 5-phosphate ⇌ D-xylulose 5-phosphate | cytoplasm | 5.1.3.1 | YJL121C [Seq_5197] | 9032985
phosphoglucomutase | D-glucose 6-phosphate ⇌ D-glucose 1-phosphate | cytoplasm | 5.4.2.2 | YKL127W [Seq_2860] | 18042468, 8119301
ribokinase | ATP + D-ribose → ADP + H+ + ribose-5-phosphate | cytoplasm | 2.7.1.15 | YCR036W [Seq_3129] | 1964349

Genes: YGR248W, YKL060C, YCR036W, YLR377C, YNL241C, YBR196C, YGR240C, YKL127W, YGR256W, YMR278W, YKL181W, YBL068W, YHL011C, YOL061W, YOR095C, YJL121C, YLR354C, YBR117C